Mercury, ammoniated (USP)
KEGG drug D04934
Also called: Mercury amide chloride; Mercuric amidochloride

Properties:
- Formula: HgNH2Cl
- Exact mass: 252.9582
- Mol weight: 252.07

Efficacy:
- Disinfectant (topical)

Classification:
- Anatomical Therapeutic Chemical (ATC) classification > D DERMATOLOGICALS > D08 ANTISEPTICS AND DISINFECTANTS > D08A ANTISEPTICS AND DISINFECTANTS > D08AK Mercurial products > D08AK01 Mercuric amidochloride
- Anatomical Therapeutic Chemical (ATC) classification > S SENSORY ORGANS > S01 OPHTHALMOLOGICALS > S01A ANTIINFECTIVES > S01AX Other antiinfectives > S01AX01 Mercury compounds

Comment:
- Mercury compound
- ATC code: D08AK01 S01AX01

Cross-references:
- CAS: 10124-48-8
- PubChem: 47206685
- NIKKAJI: J3.762A
